MNXR190381: Gal-beta1->3GalNAc-beta1->4Gal-beta1->4Glc-beta1->1'Cer galactohydrolase

Reaction: a ganglioside GA1 (d18:1(4E)) + H2O = a ganglioside GA2 (d18:1(4E)) + alpha-D-galactose
Not balanced or not checked.
Compounds:
- a ganglioside GA1 (d18:1(4E)) (MNXM1104127; chebi:27938), C45H79N2O23*, charge 0, SMILES [*]C(=O)N[C@@H](CO[C@@H]1O[C@H](CO)[C@@H](O[C@@H]2O[C@H](CO)[C@H](O[C@@H]3O[C@H](CO)[C@H](O)[C@H](O[C@@H]4O[C@H](CO)[C@H](O)[C@H](O)[C@H]4O)[C@H]3NC(C)=O)[C@H](O)[C@H]2O)[C@H](O)[C@H]1O)[C@H](O)/C=C/CCCCCCCCCCCCC
- H2O (WATER; mnx:WATER), H2O, charge 0, SMILES [H]O[H]
- a ganglioside GA2 (d18:1(4E)) (MNXM1104129; chebi:27731), C39H69N2O18*, charge 0, SMILES [*]C(=O)N[C@@H](CO[C@@H]1O[C@H](CO)[C@@H](O[C@@H]2O[C@H](CO)[C@H](O[C@@H]3O[C@H](CO)[C@H](O)[C@H](O)[C@H]3NC(C)=O)[C@H](O)[C@H]2O)[C@H](O)[C@H]1O)[C@H](O)/C=C/CCCCCCCCCCCCC
- alpha-D-galactose (MNXM1364486; chebi:28061), C6H12O6, charge 0, SMILES OC[C@H]1O[C@H](O)[C@H](O)[C@@H](O)[C@H]1O
EC numbers: 3.2.1.23 (beta-galactosidase)

The same reaction in each source database:
- ModelSEED rxn15514 (Gal-beta1->3GalNAc-beta1->4Gal-beta1->4Glc-beta1->1'Cer galactohydrolase; R05112): H2O + CPD-19631 = alpha-D-Galactose + GA2
